Organism: Shigella flexneri serotype 5b (strain 8401)

Sub-pathway: N-acetyl-alpha-D-glucosamine 1-phosphate from alpha-D-glucosamine 6-phosphate (route II)
Step 2 of 2: Bifunctional protein GlmU, gene glmU (SFV_3756), UniProt Q0SYU6, EC 2.7.7.23, 2.3.1.157
  alpha-D-glucosamine 1-phosphate + acetyl-CoA = N-acetyl-alpha-D-glucosamine 1-phosphate + CoA + H(+) [RHEA:13725]
  N-acetyl-alpha-D-glucosamine 1-phosphate + UTP + H(+) = UDP-N-acetyl-alpha-D-glucosamine + diphosphate [RHEA:13509]
  Cofactors: Mg(2+)
  Location: Cytoplasm
  Function: Catalyzes the last two sequential reactions in the de novo biosynthetic pathway for UDP-N-acetylglucosamine (UDP-GlcNAc). The C-terminal domain catalyzes the transfer of acetyl group from acetyl coenzyme A to glucosamine-1-phosphate (GlcN-1-P) to produce N-acetylglucosamine-1-phosphate (GlcNAc-1-P), which is converted into UDP-GlcNAc by the transfer of uridine 5-monophosphate (from uridine 5-triphosphate), a reaction catalyzed by the N-terminal domain.
  Evidence for the pathway: by sequence model

Sub-pathway: UDP-N-acetyl-alpha-D-glucosamine from N-acetyl-alpha-D-glucosamine 1-phosphate
Step 1 of 1: Bifunctional protein GlmU, gene glmU (SFV_3756), UniProt Q0SYU6, EC 2.7.7.23, 2.3.1.157
  alpha-D-glucosamine 1-phosphate + acetyl-CoA = N-acetyl-alpha-D-glucosamine 1-phosphate + CoA + H(+) [RHEA:13725]
  N-acetyl-alpha-D-glucosamine 1-phosphate + UTP + H(+) = UDP-N-acetyl-alpha-D-glucosamine + diphosphate [RHEA:13509]
  Cofactors: Mg(2+)
  Location: Cytoplasm
  Function: Catalyzes the last two sequential reactions in the de novo biosynthetic pathway for UDP-N-acetylglucosamine (UDP-GlcNAc). The C-terminal domain catalyzes the transfer of acetyl group from acetyl coenzyme A to glucosamine-1-phosphate (GlcN-1-P) to produce N-acetylglucosamine-1-phosphate (GlcNAc-1-P), which is converted into UDP-GlcNAc by the transfer of uridine 5-monophosphate (from uridine 5-triphosphate), a reaction catalyzed by the N-terminal domain.
  Evidence for the pathway: by sequence model

Pathway: UDP-N-acetyl-alpha-D-glucosamine biosynthesis (nucleotide-sugar biosynthesis) in Shigella flexneri serotype 5b (strain 8401).
